Data on one enzyme class from the literature (BRENDA) (part 2 of 8)
Reaction: 1-phosphatidyl-1D-myo-inositol 4,5-bisphosphate + H2O = 1D-myo-inositol 1,4,5-trisphosphate + diacylglycerol

Grobler, J.A.; Hurley, J.H. Expression, characterization, and crystallization of the catalytic core of rat phosphatidylinositide-specific phospholipase C delta1 (1996), Protein Sci., 5, 680-686.
Organisms: Rattus norvegicus
Substrates and products: phosphatidylinositol 4,5-bisphosphate + H2O -> D-myo-inositol 1,4,5-trisphosphate + diacylglycerol
Metals and ions: Ca2+
KM: 0.182 mM for phosphatidylinositol 4,5-bisphosphate (phosphatidylinositide-specific phospholipase deltaDELTA1-134)
Crystal structure: of phosphatidylinositide-specific phospholipase deltaDELTA1-134

Essen, L.O.; Perisic, O.; Cheung, R.; Katan, M.; Williams, R.L. Crystal structure of a mammalian phosphoinositide-specific phospholipase Cdelta (1996), Nature, 18, 595-602.
Organisms: Rattus norvegicus
Substrates and products: phosphatidylinositol 4,5-bisphosphate + H2O -> D-myo-inositol 1,4,5-trisphosphate + diacylglycerol
Metals and ions: Ca2+
Crystal structure: 2.4 A structure of phospholipase Cdelta1

Zahler, P.; Reist, M.; Pilarska, M.; Rosenheck, K. Phospholipase C and diacylglycerol lipase activities associated with plasma membranes of chromaffin cells isolated from bovine adrenal medulla (1986), Biochim. Biophys. Acta, 877, 372-379.
Organisms: Bos taurus
Natural substrates and products: enzyme is phosphatidylinositol-specific and does not act on phosphatidylethanolamine and phosphatidylcholine
Substrates and products: phosphatidylinositol + H2O -> 1D-myo-inositol 1-phosphate + diacylglycerol (enzyme is phosphatidylinositol specific)
Metals and ions: Ca2+ (dependend)
Inhibitors (-): enzyme is not inhibited by 1.7 mM p-bromophenacylbromide
Source tissue: adrenal medulla (bovine adrenal chromaffin cells)
pH optimum: 7.4 (assay at)
Temperature optimum: 37 °C (assay at)

Dawson, R.M.C.; Hemington, N.; Irvine, R.F. The inhibition of diacylglycerol-stimulated intracellular phospholipases by phospholipids with a phosphocholine-containing polar group. A possible physiological role for sphingomyelin (1985), Biochem. J., 230, 61-68.
Organisms: Homo sapiens, Rattus norvegicus
Substrates and products: phosphatidylinositol + H2O -> 1D-myo-inositol 1-phosphate + diacylglycerol (product: in vitro also inositol cyclic monophosphate formed) [Rattus norvegicus]; phosphatidylinositol + H2O -> 1D-myo-inositol 1-phosphate + diacylglycerol (product: in vitro myo-inositol 1,2-cyclic phosphate also formed) [Homo sapiens]
Activators (+): diacylglycerol (5-6fold stimulation of rat brain phosphatidylinositol phosphodiesterase. The addition of choline phospholipids containing two long hydrophobic chains or choline lysophospholipids containing one long hydrophobic chain produced a total inhibition of the activation which had been produced by diacylglycerol) [Rattus norvegicus]; diacylglycerol (the addition of choline phospholipids containing two long hydrophobic chains or choline lysophospholipids containing one long hydrophobic chain produced a total inhibition of the activation which had been produced by diacylglycerol) [Homo sapiens]; phosphatidylethanolamine (activates the hydrolysis. Human platelet phosphatidylinositol phosphodiesterase) [Homo sapiens, Rattus norvegicus]
Inhibitors (-): choline plasmalogen (18.5% of choline plasmalogen is needed for 50% inhibition) [Homo sapiens, Rattus norvegicus]; lysocholine plasmalogen (8.5% of choline plasmalogen is needed for 50% inhibition) [Homo sapiens, Rattus norvegicus]; lysophosphatidylcholine (50% inhibition is produced by 7% molar) [Homo sapiens, Rattus norvegicus]; enzyme is substantially inhibited by all phospholipids containing a phosphocholine head group. The sphingosine-containing phospholipids are the most inhibitory; phosphatidic acid does not inhibit [Homo sapiens, Rattus norvegicus]; oleoyl sphingomyelin [Homo sapiens, Rattus norvegicus]; phosphatidylcholine (low effect, 50% inhibition is produced by 18% molar egg phosphatidylcholine) [Homo sapiens]; phosphatidylcholine (little effect, 50% inhibition is produced by 18% molar egg phosphatidylcholine) [Rattus norvegicus]; sphingomyelin (50% inhibition at 6.5% molar, and 97% at 20% molar) [Homo sapiens]; sphingomyelin (50% inhibition at low concentration, and 97% at high concentration) [Rattus norvegicus]; sphingosylphosphocholine [Homo sapiens, Rattus norvegicus]; stearoyl sphingomyelin [Homo sapiens, Rattus norvegicus]
Source tissue: blood platelet [Homo sapiens]; brain [Rattus norvegicus]
pH optimum: 6.8 (brain enzyme) [Rattus norvegicus]; 7.4 (platelet enzyme) [Homo sapiens]

Low, M.G.; Weglicki, W.B. Resolution of myocardial phospholipase C into several forms with distinct properties (1983), Biochem. J., 215, 325-334.
Organisms: Bos taurus
Substrates and products: phosphatidylcholine, phosphatidylethanolamine, or phosphatidylserine are no substrates; phosphatidylinositol + H2O -> ?; phosphatidylinositol 4,5-bisphosphate + H2O -> ?; phosphatidylinositol 4-phosphate + H2O -> ?
Metals and ions: Ca2+ (enzyme requires 2-5 mM CaCI2 for maximal activity)
Activators (+): deoxycholate (stimulates activity of enzyme I, II and III at pH 7)
Inhibitors (-): EGTA
Source tissue: heart
Molecular weight: 40000-43000 Da (enzyme form II, gel filtration); 58000-76000 Da (enzyme form III, gel filtration); 105000-120000 Da (enzyme form I, gel filtration); 256000-271000 Da (enzyme form IV, gel filtration)
pH optimum: 4.5-5.5 (type I, II, and III. The major form (III) also has substantial activity at pH 7.0 and above 4)
Temperature optimum: 37 °C (assay at)

Shute, J.K.; Smith, M.E. Phosphatidylinositol phosphodiesterase in isolated plasma membranes of rodent skeletal muscle (1985), Biochem. Soc. Trans., 13, 193-194.
Organisms: Mus musculus, Mus musculus C57BL, Rattus norvegicus, Rattus norvegicus Sprague-Dawley
Substrates and products: phosphatidylinositol + H2O -> ? [Mus musculus, Rattus norvegicus, Rattus norvegicus Sprague-Dawley, Mus musculus C57BL]
Metals and ions: Ca2+ (optimal concentration: 2.0-3.0 mM: the activity at pH 5.5 unlike that at pH 7.4 is not absolutely dependent on Ca2+) [Mus musculus, Rattus norvegicus]
Activators (+): the enzyme is not stimulated by sodium deoxycholate [Mus musculus, Rattus norvegicus]
Localisation: membrane [Mus musculus, Rattus norvegicus]; soluble [Mus musculus, Rattus norvegicus]
Source tissue: skeletal muscle [Mus musculus, Rattus norvegicus]
pH optimum: 5.5 (two optima 5.5 and 7.4) [Mus musculus]; 5.5 (two optima pH 5.5 and pH 7.4) [Rattus norvegicus]; 7.4 (two optima 5.5 and 7.4) [Mus musculus]; 7.4 (two optima pH 5.5 and pH 7.4) [Rattus norvegicus]
Temperature optimum: 37 °C (assay at) [Mus musculus, Rattus norvegicus]

Shute, J.K.; Smith, M.E. Soluble phosphatidylinositol phosphodiesterase in normal and denervated fast and slow muscles of the rat (1984), Biochem. J., 222, 299-305.
Organisms: Rattus norvegicus
Substrates and products: phosphatidylinositol + H2O -> 1D-myo-inositol 1-phosphate + diacylglycerol (enzyme hydrolyses both membrane-bound and extracted phosphatidylinositol; product: in vitro myo-inositol 1,2-cyclic phosphate, myo-inositol 1-phosphate, and glycerophosphoinositol in the molar proportions approx. 2:1:1)
Metals and ions: Ca2+ (stimulates the activity and can not be replaced by MnCl2, MgCl2 or ZnCl2)
Activators (+): deoxycholate (required for activity with membrane-bound phosphatidylinositol, slight stimulation with isolated phosphatidylinositol); oleic acid (causes a marked stimulation of the enzyme activity when the membrane-bound substrate is used)
Specific activity: enzyme specific activity is higher in cytosol prepared from soleus muscle than in that from extensor digitorum longus muscle
Localisation: cytosol
Source tissue: muscle (prepared from rat slow (soleus) and fast (extensor digitorum longus) muscles)
pH optimum: 5.5 (two pH optima are apparent, at pH 5.5 and pH 7.4); 7.4 (two pH optima are apparent, at pH 5.5 and pH 7.4)
Temperature optimum: 37 °C (assay at)

Schwertz, D.W.; Kreisberg, J.I.; Venkatachalam, M.A. Characterization of rat kidney proximal tubule brush border membrane-associated phosphatidylinositol phosphodiesterase (1983), Arch. Biochem. Biophys., 224, 555-567.
Organisms: Rattus norvegicus
Substrates and products: phosphatidylinositol + H2O -> diacylglycerol + 1D-myo-inositol 1-phosphate (enzyme is specific for phosphatidylinositol)
Metals and ions: Ca2+ (stimulates); Mg2+ (stimulates); Mn2+ (stimulates); Ba2+, Zn2+, Hg2+, K+ are ineffective; certain divalent cations are necessary for enzyme activity
Activators (+): deoxycholate; sodium lauryl sulfate, tetradecyl-trimethylammonium bromide, and Triton X-100 do not activate phosphatidylinositol phosphodiesterase in the presence of Ca2+
Inhibitors (-): ATP (1-5 mM); HgCl2
Localisation: membrane (associated)
Source tissue: kidney
pH optimum: 7-8.5
pH range: 6-11 (pH: 6.0: about 10% of maximal activity, pH 11.0: about 40% of maximal activity)

Sies, W.; Lapetina, E.G. Properties and distribution of phosphatidylinositol-specific phospholipase C in human and horse platelets (1983), Biochim. Biophys. Acta, 752, 329-338.
Organisms: Equus caballus, Homo sapiens
Substrates and products: 1-phosphatidyl-1D-myo-inositol -> 1D-myo-inositol 1-phosphate + diacylglycerol (product: in almost equal amounts with 1D-myo-inositol 1,2-cyclic phosphate) [Equus caballus]; 1-phosphatidyl-1D-myo-inositol + H2O -> 1D-myo-inositol 1-phosphate + diacylglycerol (product: in almost equal amounts with 1D-myo-inositol 1,2-cyclic phosphate) [Homo sapiens]
Metals and ions: Ca2+ (dependent on) [Homo sapiens]; Ca2+ (dependend on) [Equus caballus]
Inhibitors (-): deoxycholate (weak inhibition. Concentration of 2 mM inhibits the phospholipase C activity in all fractions by 20-30%) [Equus caballus, Homo sapiens]
KM: 0.1-0.15 mM for 1-phosphatidyl-1D-myo-inositol [Homo sapiens]
Localisation: enzyme is predominantly localized in the soluble fraction [Homo sapiens, Equus caballus]
Source tissue: blood platelet (homogenates, total particulate and soluble fractions) [Homo sapiens, Equus caballus]
pH optimum: 5.5 [Homo sapiens, Equus caballus]

Hirasawa, K.; Irvine, R.F.; Dawson, R.M.C. Heterogeneity of the calcium-dependent phosphatidylinositol phosphodiesterase in rat brain (1982), Biochem. J., 205, 437-442.
Organisms: Rattus norvegicus
Substrates and products: phosphatidylinositol + H2O -> 1D-myo-inositol 1-phosphate + diacylglycerol (product: in vitro also 1D-myo-inositol 1,2-cyclic phosphate formed)
Metals and ions: Ca2+ (dependent on)
Localisation: cytosol
Source tissue: brain
pH optimum: 5.5 (assay at); 5.6 (when (NH4)2SO4 fractionation (30-50%) of the brain supernatant is carried out, the phosphodiesterase preparation obtained shows an optimum at pH 5.6)
pH range: 5-8.5
pI: 3.8-4.2 (4 peaks of phosphodiesterase activity are found at pl ranges 7.2-7.4 , 5.8-6.0, 4.4-4.8 and 3.8-4.2, pH 5.5); 4.4-4.8 (4 peaks of phosphodiesterase activity are found at pl ranges 7.2-7.4 , 5.8-6.0, 4.4-4.8 and 3.8-4.2, pH 5.5); 4.6 (when assayed at pH 7.0 and pH 8.0, 1 mM Ca2+); 5.86 (4 peaks of phosphodiesterase activity are found at pl ranges 7.2-7.4 , 5.8-6.0, 4.4-4.8 and 3.8-4.2, pH 5.5); 7.2-7.4 (4 peaks of phosphodiesterase activity are found at pl ranges 7.2-7.4 , 5.8-6.0, 4.4-4.8 and 3.8-4.2, pH 5.5)

Hirasawa, K.; Irvine, R.F.; Dawson, R.M.C. The catabolism of phosphatidylinisitol by an EDTA-insensitive phospholipase A1 and calcium-dependent phosphatidylinositol phosphodiesterase in rat brain (1981), Eur. J. Biochem., 120, 53-58.
Organisms: Rattus norvegicus
Substrates and products: phosphatidylinositol + H2O -> 1D-myo-inositol 1-phosphate + glycerophosphoinositol + phosphate + ? (product: ratio between products decreased with increasing pH, 1D-myo-inositol 1,2-cyclic phosphate is also formed)
Metals and ions: Ca2+ (dependent on, concentration of 5 mM CaCl2 produces optimum deacylation of phosphatidylinositol)
Localisation: cytosol; microsome
Source tissue: brain
pH optimum: activity at higher pH values requires higher calcium concentrations and disappears on purification of the soluble enzyme by ammonium sulfate fractionation; 5-5.5 (extensive activity in the alkaline range (7-8.5) as well as at pH 5-5.5); 7-8.5 (extensive activity in the alkaline range (7-8.5) as well as at pH 5-5.5)
Temperature optimum: 37 °C (assay at)

Hirasawa, K.; Irvine, R.F.; Dawson, R.M.C. The hydrolysis of phosphatidylinositol monolayers at an air/water interface by the calcium-ion-dependent phosphatidylinositol phosphodiesterase of pig brain (1981), Biochem. J., 193, 607-614.
Organisms: Sus scrofa
Substrates and products: phosphatidylinositol + H2O -> ? (phosphatidylinositol monolayer at an air/water interface)
Metals and ions: Ca2+ (required)
Activators (+): oleic acid (markedly increases rate of hydrolysis); oleyl alcohol (increases the film pressure of the phosphatidylinositol monolayer at an air/water interface at which cut-off occurs, as well as increases the rate of hydrolysis at lower pressures); phosphatidic acid (increases the film pressure of the phosphatidylinositol monolayer at an air/water interface at which cut-off occurs, as well as increases the rate of hydrolysis at lower pressure); phosphatidylethanolamine (slightly increases rate of hydrolysis); phosphatidylglycerol (increases the film pressure of the phosphatidylinositol monolayer at an air/water interface at which cut-off occurs, as well as increases the rate of hydrolysis at lower pressures)
Inhibitors (-): Octadecylamine (decreases the film pressure of the phosphatidylinositol monolayer at an air/water interface at which cut-off occurs, as well as the rate of hydrolysis below this pressures); Palmitoylcholine (decreases the film pressure of the phosphatidylinositol monolayer at an air/water interface at which cut-off occurs, as well as the rate of hydrolysis below this pressures); phosphatidylcholine (decreases the film pressure of the phosphatidylinositol monolayer at an air/water interface at which cut-off occurs, as well as the rate of hydrolysis below this pressures)
Source tissue: brain (cerebral hemispheres)

Dawson, R.M.C.; Hemington, N.; Irvine, R.F. The inhibition and activation of Ca2+-dependent phosphatidylinositol phosphodiesterase by phospholipids and blood plasma (1980), Eur. J. Biochem., 112, 33-38.
Organisms: Rattus norvegicus
Substrates and products: phosphatidylinositol + H2O -> 1D-myo-inositol 1-phosphate + diacylglycerol
Metals and ions: Ca2+ (required)
Activators (+): decanoylglycerophosphate (only little activating effect); decanoyllysophosphatidylcholine (C10 lysophosphatidylcholine activates the reaction); dihexanoylglycerophosphocholine; oleoylglycerophosphate (activates the hydrolysis at a physiological pH); palmitoylglycerophosphate (activates the hydrolysis at a physiological pH); phosphatidic acid (activates the hydrolysis at a physiological pH)
Inhibitors (-): Blood lipoprotein (enzyme is strongly inhibited by blood plasma, serum and blood lipoproteins); Blood plasma (enzyme is strongly inhibited by blood plasma, serum and blood lipoproteins); Blood serum (enzyme is strongly inhibited by blood plasma, serum and blood lipoproteins); lysophosphatidylcholine (C12, C14 and C16 lysophosphatidylcholines give progressive inhibition with increasing chain length); phosphatidylcholine (the enzyme is strongly inhibited when ovophosphatidylcholine and saturated phosphatidylcholines with acyl chain length of more than eight carbon atoms are mixed with its substrate)
Source tissue: brain

Abdel-Latif, A.A.; Luke, B.; Smith, J.P. Studies on the properties of a soluble phosphatidylinositol-phosphodiesterase of rabbit iris smooth muscle (1980), Biochim. Biophys. Acta, 614, 425-434.
Organisms: Oryctolagus cuniculus
Natural substrates and products: enzyme is specific for phosphoinositides
Substrates and products: diarachidonoylphosphatidylinositol + H2O -> 1,2-diacylglycerol + 1D-myo-inositol 1-phosphate (product: a mixture of 86% myoinositol 1-phosphate and 14% myoinositol 1,2-cyclic phosphate); enzyme is not active with phosphatidylcholine and phosphatidylethanolamine as substrate
Metals and ions: Ca2+ (enzyme has an absolute requirement for Ca2+)
Inhibitors (-): Ba2+ (at 0.05-5 mM, inhibition is completely reversed by Ca2+); EDTA (at 0.05-5 mM, inhibition is completely reversed by Ca2+); EGTA (at 0.05-5 mM, inhibition is completely reversed by Ca2+); La3+ (at 0.05-5 mM, inhibition is completely reversed by Ca2+); Mg2+ (at 0.05-5 mM, inhibition is completely reversed by Ca2+); Mn2+ (at 0.05-5 mM, inhibition is completely reversed by Ca2+); Sr2+ (at higher concentrations (greater than 0.25 mM) markedly inhibited, inhibition is completely reversed by Ca2+)
Source tissue: enzyme is not exclusively cytosolic; smooth muscle (iris)
pH optimum: 5.6
pH range: 4.5-7 (pH 4.5: about 50% of maximal activity, pH 7.0: about 40% of maximal activity)
Temperature optimum: 37 °C

Mauco, G.; Chap, H.; Douste-Blazy, L. Characterization and properties of a phosphatidylinositol phosphodiesterase (phospholipase C) from platelet cytosol (1979), FEBS Lett., 100, 367-370.
Organisms: Homo sapiens
Substrates and products: arachidonoyl-phosphatidylinositol + H2O -> 1,2-diarachidonoyl-sn-glycerol + 1D-myo-inositol 1-phosphate; phosphatidylinositol + H2O -> 1D-myo-inositol-1-phosphate + diacylglycerol (product: in vitro 1D-myo-inositol-1,2-cyclic phosphate is also formed)
Metals and ions: Ca2+ (optimal concentrations are 0.3 mM and 8 mM using 0.2 mM and 0.4 mM phosphatidylinositol)
Inhibitors (-): Ca2+ (at high concentrations); EDTA (2 mM, 70% inhibition)
Localisation: cytosol
Source tissue: blood platelet
pH optimum: 6
pH range: 6-7

Irvine, R.F.; Letcher, A.J.; Dawson, R.M.C. Phosphatidylinositol phosphodiesterase in higher plants (1980), Biochem. J., 192, 279-283.
Organisms: Allium cepa, Apium graveolens Dulce Group, Brassica oleracea var. botrytis, Narcissus pseudonarcissus
Substrates and products: no detectable activity against phosphatidylcholine or phosphatidylethanolamine [Apium graveolens Dulce Group]; phosphatidylinositol + H2O -> diacylglycerol + 1D-myo-inositol 1-phosphate (product: the lipoidal product of hydrolysis is diacylglycerol, the water-soluble products are 1D-myo-inositol 1,2-cyclic phosphate and 1D-myo-inositol 1-phosphate in the approximate proportions of 60% and 40%, respectively) [Apium graveolens Dulce Group]
Metals and ions: Ca2+ (enzyme requires a bivalent cation, Ca2+ being the most effective activator) [Apium graveolens Dulce Group]; Mg2+ (calcium, manganese, magnesium and zinc ions, in decreasing order of effectiveness, all partly restore the activity of the dialysed enzyme at a concentration of 2 mM. In each case 4 mM cation is less effective than 2 mM) [Apium graveolens Dulce Group]; Mn2+ (calcium, manganese, magnesium and zinc ions, in decreasing order of effectiveness, all partly restore the activity of the dialysed enzyme at a concentration of 2 mM. In each case 4 mM cation is less effective than 2 mM) [Apium graveolens Dulce Group]; Zn2+ (calcium, manganese, magnesium and zinc ions, in decreasing order of effectiveness, all partly restore the activity of the dialysed enzyme at a concentration of 2 mM. In each case 4 mM cation is less effective than 2 mM) [Apium graveolens Dulce Group]
Activators (+): phosphatidic acid (stimulating) [Apium graveolens Dulce Group]
Inhibitors (-): EDTA (addition of EDTA completely inhibits the activity) [Apium graveolens Dulce Group]; dialysis of the Apium graveolens var. dulce extract against water completely inhibits the activity [Apium graveolens Dulce Group]; phosphatidylcholine (slightly inhibited, 30% at concentrations equimolar with phosphatidylinositol) [Apium graveolens Dulce Group]
Specific activity: at a substrate concentration of 50 microM the rate of hydrolysis is 0.3 nmol/h per mg of tissue (wet weight) at pH 6.6 [Apium graveolens Dulce Group]
Localisation: soluble [Apium graveolens Dulce Group]
Source tissue: flower (tips of the flowers) [Brassica oleracea var. botrytis]; leaf (outer leaves) [Allium cepa]; stem (the elongating stem) [Narcissus pseudonarcissus]; stem (the lower regions of the stem) [Apium graveolens Dulce Group]
pH optimum: 5.9-6.6 [Apium graveolens Dulce Group]

Quinn, P.J.; Barenholz, Y. A comparison of the activity of phosphatidylinositol phosphodiesterase against substrate in dispersions and as monolayers at the air-water interface (1975), Biochem. J., 149, 199-208.
Organisms: Rattus norvegicus
Substrates and products: phosphatidylinositol + H2O -> 1D-myo-inositol 1-phosphate + diacylglycerol (product: 1D-myo-inositol 1,2-cyclic-phosphate is also formed)
Metals and ions: Ca2+ (activated by, optimal concentration 1 mM); Mg2+ (activated to a lesser extent than Ca2+ by); bivalent ions (Ca2+, Mg2+, Co2+, Ni2+ and Mn2+) facilitate enzyme penetration into substrate monolayers
Source tissue: brain
pH optimum: 6.6
pH range: 5.3-7.7 (about 45% of maximal activity at pH 5.3 and pH 7.7)

Allan, D.; Michell, R.H. Phosphatidylinositol cleavage catalysed by the soluble fraction from lymphocytes. Activity at pH 5.5 and pH 7.0 (1974), Biochem. J., 142, 591-597.
Organisms: Sus scrofa
Substrates and products: no activity is detectable towards either phosphatidylcholine or phosphatidylethanolamine; phosphatidylinositol + H2O -> 1,2-diacylglycerol + 1D-myo-inositol 1-phosphate (product: 1D-myo-inositol 1,2-cyclic phosphate is also formed)
Metals and ions: CaCl2 (stimulates at pH 5.5, pH dependent); K+ (stimulates at pH 5.5); MgCl2 (stimulates at pH 5.5, but less active than CaCl2, pH dependent)
Activators (+): chlorpromazine (stimulates at pH 5.5); Cinchocaine (stimulates at pH 5.5)
Inhibitors (-): CaCl2 (above 0.4 mM, pH 7.0); chlorpromazine (at pH 7.0); Cinchocaine (at pH 7.0); MgCl2 (above 0.4 mM, pH 7.0)
Specific activity: activity at pH 7.0 (and 0.4 mM CaCl2) is decreased by agents, such as salts and lipophilic cations, which tend to neutralize the negative charge of phosphatidylinositol. At pH 5.5 these agents slightly stimulate activity; 0.025 µmol/min/mg (pH 7.3, pellet); 0.034 µmol/min/mg (pH 5.4, pellet); 0.082 µmol/min/mg (pH 7.3, cell pellet); 0.088 µmol/min/mg (pH 5.4, cell pellet); 0.26 µmol/min/mg (pH 7.3, supernatant (soluble)); 0.28 µmol/min/mg (pH 5.4, supernatant (soluble))
Source tissue: lymphocyte (from mesenteric lymph nodes)
pH optimum: 5.4-5.6 (5.4-5.6 and 7.0-7.3); 5.6 (assay at); 7-7.3 (5.4-5.6 and 7.0-7.3); 7.1 (assay at)
pH range: 4.5-7.5
Storage: -20°C, stable for several month

Lee, K.Y.; Ryu, S.H.; Suh, P.G.; Choi, W.C.; Rhee, S.G. Phospholipase C associated with particulate fractions of bovine brain (1987), Proc. Natl. Acad. Sci. USA, 84, 5540-5544.
Organisms: Bos taurus
Substrates and products: 1-phosphatidyl-1D-myo-inositol 4,5-bisphosphate + H2O -> 1D-myo-inositol 1,4,5-trisphosphate + diacylglycerol
Localisation: cytosol
Source tissue: brain
Molecular weight: 140000 Da (PLC-II); 150000 Da (PLC-I)
pH optimum: 7 (assay at)
Temperature optimum: 37 °C (assay at)
Purification: near homogeneity

Roy, G.; Villar, L.M.; Lazaro, I.; Gonzalez, M.; Bootello, A.; Gonzalez-Porque, P. Purification and properties of membrane and cytosolic phosphatidylinositol-specific phospholipase C from human spleen (1991), J. Biol. Chem., 266, 11495-11501.
Organisms: Homo sapiens
Substrates and products: 1-acyl-2-arachidonoylphosphatidylinositol + H2O -> ?; 1-acyl-2-linoleoylphosphatidylinositol + H2O -> ?; no phospholipase A2 activity is found in the purified enzymes; phosphatidylinositol + H2O -> diacylglycerol + 1D-myo-inositol 1-phosphate (Pi-PLC (membrane) and Pi-PLC (cytosol) are specific for this substrate)
Metals and ions: (NH4)2SO4 (high salt concentration, (NH4)2SO4, 2 M, dissociates the high molecular weight form yielding the low molecular form and increasing the specific activity); Ca2+ (PIPLC (cytosol) presents a total dependence on the presence of Ca2+ in the assay, which cannot be substituted by other divalent cations (Mg2+, Mn2+, Zn2+)); Mg2+ (no requirement for the membrane enzyme solubilized with sodium cholate, activates the membrane enzyme after solubilization in octyl glucoside with maximal activity at 0.1 mM)
Inhibitors (-): Ca2+ (concentrations above 1 mM are inhibitory); EDTA (inhibition by EDTA can be reverted upon the addition of increasing concentrations of Ca2+ and Mg2+ in the assay)
Localisation: cytosol (PI-PLCm represents the main activity detected in the membrane, while PI-PLCc is the main activity present in the cytoplasm); membrane (PI-PLCm represents the main activity detected in the membrane, while PI-PLCc is the main activity present in the cytoplasm)
Source tissue: spleen
Subunits: monomer
Molecular weight: PI-PLC, can be resolved into two peaks of activity of high M (60000-70000) and low M (16000-18000); 18000 Da (purified Pi-PLC (membrane) has a molecular weight of about 18000, SDS-PAGE or gel filtration); 57000 Da (purified Pi-PLC (cytosol), SDS-PAGE or gel filtration)
pH optimum: 7 (Pi-PLC (cytosol)); 7 (Pi-PLC (membrane) solubilized with sodium cholate); 7.8 (assay at); 8 (Pi-PLC (membrane) solubilized with octyl glucoside)
pI: 6.2 (purified Pi-PLC (cytosol)); 9-9.2 (purified Pi-PLC (membrane))
pH stability: both PI-PLC (membrane) and PI-PLC (cytosol) are fairly stable proteins when incubated for short periods of time (30 min) to a wide range of pH. PI-PLC (membrane) shows a fall of about 20-30% activity below pH 5.0 and is stable to alkaline pH up to 11

Ochocka, A.M.; Pawelczyk, T. Isozymes delta of phosphoinositide-specific phospholipase C and their role in signal transduction in the cell (2003), Acta Biochim. Pol., 50, 1097-1110.
Organisms: Bos taurus, Homo sapiens, Rattus norvegicus, Mus musculus
Natural substrates and products: 1-phosphatidyl-1D-myo-inositol 4,5-bisphosphate + H2O -> 1D-myo-inositol 1,4,5-trisphosphate + diacylglycerol (PLC is crucial for the phosphoinositol pathways and involved in eukaryotic signal transduction as it generates two second messengers, regulation of the PLC delta isoenzymes; product: second messengers) [Homo sapiens, Rattus norvegicus, Bos taurus]; PLC delta1 is required for skin stem cell lineage commitment [Mus musculus]
Substrates and products: 1-phosphatidyl-1D-myo-inositol 4,5-bisphosphate + H2O -> 1D-myo-inositol 1,4,5-trisphosphate + diacylglycerol (phosphoinositide-specific, PLC delta structure with EF-hand motif and PH domain) [Homo sapiens, Rattus norvegicus, Bos taurus]
Activators (+): Ca2+ (requirement) [Mus musculus]; Ca2+ (requirement of all PLCs, the delta isoenzymes are most sensitive to Ca2+) [Homo sapiens, Rattus norvegicus, Bos taurus]; regulation of the PLC delta isoenzymes [Homo sapiens, Bos taurus]; regulation of the PLC delta isoenzymes, acrylonitrile causes a significant increase in PLC delta1 level in the heart and cytosol of cerebral cortex [Rattus norvegicus]
Inhibitors (-): regulation of the PLC delta isoenzymes [Bos taurus, Homo sapiens]; regulation of the PLC delta isoenzymes, under hyperoxia conditions acrylonitrile decreases PLC delta1 level, PLC delta4 gene is down-regulated after spinal cord injury [Rattus norvegicus]
Source tissue: adenocarcinoma cell (expression of PLC delta2) [Bos taurus]; aorta (PLC delta3 and delta4) [Rattus norvegicus]; brain (PLC delta1, delta3 and delta4) [Rattus norvegicus]; cardiac muscle (PLC delta3 and delta4) [Rattus norvegicus]; cerebral cortex (expression of PLC delta2) [Bos taurus]; fibroblast (W-138 fibroblasts, expression of PLC delta isoenzymes) [Homo sapiens]; kidney (PLC delta3 and delta4) [Rattus norvegicus]; liver (PLC delta3 and delta4) [Rattus norvegicus]; lung (PLC delta1) [Rattus norvegicus]; PLC delta2 is not expressed in muscles and digestive organs, nor in hematopoietic cells and lymphoid tissues [Rattus norvegicus]; pheochromocytoma cell (expression of PLC delta) [Rattus norvegicus]; skeletal muscle (PLC delta1) [Rattus norvegicus]; spleen (PLC delta1, delta3 and delta4) [Rattus norvegicus]; testis (PLC delta1, delta3 and delta4) [Rattus norvegicus]; type II intestinal metaplasia specific cell type (expression of PLC delta2) [Bos taurus]
Variants: PLC delta1-deficient mice, calcium and PKC activation are impaired in the keratinocytes and skin [Mus musculus]; R257H (increased expression of mutant PLC delta1 in patients with coronary spastic angina) [Homo sapiens]
Purification: PLC delta2, from cerebral cortex [Bos taurus]
Application: medicine (increased expression of R257H mutant PLC delta1 in patients with coronary spastic angina, enhanced PLC delta1 activity, but not beta or gamma, in patients suffering from essential hypertension, PLC delta2 plays a role in neoplastic evolution and could be a predictive marker of cancer transformation) [Homo sapiens]

Cocco, L.; Martelli, A.M.; Mazzotti, G.; Barnabei, O.; Manzoli, F.A. Inositides and the nucleus: phospholipase Cbeta family localization and signaling activity (2000), Adv. Enzyme Regul., 40, 83-95.
Organisms: Mus musculus
Natural substrates and products: 1-phosphatidyl-1D-myo-inositol 4,5-bisphosphate + H2O -> 1D-myo-inositol 1,4,5-trisphosphate + diacylglycerol (PLCbeta1 is involved in nuclear inositol lipid signaling)
Substrates and products: 1-phosphatidyl-1D-myo-inositol 4,5-bisphosphate + H2O -> 1D-myo-inositol 1,4,5-trisphosphate + diacylglycerol
Activators (+): insulin-like growth factor 1 (stimulates nuclear PLCbeta1, through translocation of MAP kinase to the nucleus); MAP kinase (phosphorylates and activates nuclear PLCbeta1)
Specific activity: PLC beta isoenzymes, activities in membrane deprived and intact nuclei
Localisation: nucleus (all the four isoenzymes of the beta family are detectable in nuclei, beta1, beta2, beta3 and beta4, but not PLCgamma and PLCdelta, membrane deprived nuclei possess a higher amount of PLCs, beta isoenzymes are localized in the inner nuclear compartment and not in the nuclear envelope)
Source tissue: NIH-3T3 cell (fibroblasts, treated with insulin-like growth factor 1)
Post-translational modification: phosphoprotein (increased phosphorylation of nuclear PLCbeta1, due to nuclear translocation of MAP kinase, is required for the activation of the nuclear inositol lipid cycle in 3T3 cells treated with insulin-like growth factor 1)

Enzyme: EC 3.1.4.11: phosphoinositide phospholipase C.
Zahler 1986, Names used: endogenous phospholipase C; phospholipase C
Dawson 1985, Names used: phosphatidylinositol phosphodiesterase [Homo sapiens, Rattus norvegicus]
Low 1983, Names used: myocardial phospholipase C (type I, II, III, and IV); phospholipase C (type I, II, III, and IV)
Shute 1985, Protein: C57BL strain [Mus musculus, Mus musculus C57BL]; Sprague-Dawley [Rattus norvegicus, Rattus norvegicus Sprague-Dawley]
Shute 1985, Names used: phosphatidylinositol phosphodiesterase [Mus musculus, Rattus norvegicus]; PtdIns phosphodiesterase [Mus musculus, Rattus norvegicus]
Shute 1984, Protein: female Sprague-Dawley rats
Shute 1984, Names used: phosphatidylinositol phosphodiesterase; PtdIns phosphodiesterase
Schwertz 1983, Names used: phosphatidylinositol phosphodiesterase
Sies 1983, Names used: phospholipase C [Homo sapiens, Equus caballus]
Hirasawa 1982, Names used: phosphatidylinositol phosphodiesterase (phospholipase C-type)
Hirasawa 1981a, Names used: phosphatidylinositol phosphodiesterase
Hirasawa 1981b, Names used: calcium-ion-dependent phosphatidylinositol phosphodiesterase; phosphatidylinositol phosphodiesterase; phosphodiesterase
Dawson 1980, Names used: Ca2 +-dependent phosphatidylinositol phosphodiesterase; phosphatidylinositol phosphodiesterase; phosphatidylinositol-phosphodiesterase
Abdel-Latif 1980, Names used: monophosphatidylinositol inositolphosphohydrolase; phosphatidylinositol phosphodiesterase; phosphatidylinositol-phosphodiesterase
Mauco 1979, Names used: phosphatidylinositol phosphodiesterase; phospholipase C
Irvine 1980, Protein: celery [Apium graveolens Dulce Group]; cauliflower [Brassica oleracea var. botrytis]; daffodil [Narcissus pseudonarcissus]
Irvine 1980, Names used: phosphatidylinositol phosphodiesterase [Narcissus pseudonarcissus, Allium cepa, Brassica oleracea var. botrytis, Apium graveolens Dulce Group]; phospholipase C-like phosphodiesterase [Apium graveolens Dulce Group]
Quinn 1975, Names used: phosphatidylinositol phosphodiesterase
Lee 1987, Names used: phosphoinositide-specific phospholipase C; phospholipase C; PLC-I; PLC-II
Roy 1991, Names used: low molecular weight PI-PLC; phosphatidylinositol-specific phospholipases C; PI-PLC; PI-PLCc; PI-PLCm
Ochocka 2003, Protein: four PLC delta isoenzymes: PLC delta1-4 [Bos taurus, Homo sapiens, Rattus norvegicus]; PLCdelta [Mus musculus]
Ochocka 2003, Names used: four major types of PLC: beta, gamma, delta and epsilon [Homo sapiens, Rattus norvegicus, Bos taurus]
Cocco 2000, Protein: PLCbeta1
Cocco 2000, Names used: ten mammalian isoenzymes, grouped into three families: PLCbeta, PLCgamma and PLCdelta